Embryonic development, organ development, organ morphology, cellular growth and proliferation, cancer, and tumor morphology
Distinct luminal type mammary carcinomas arise from orthotopic Trp53 null mammary transplantation of juvenile versus adult mice. David H. Nguyen, et al. Cancer Res. ;74(23):7149-7158. PMC4252877, F4

Genome-wide microarray analysis was done on tumors from juvenile hosts (n=15) or adult hosts (n=12). SAM-tandem-bootstrapping was done to identify 243 genes that were modulated by at least 1.5-fold in tumors from pubertal hosts compared to adult hosts. Ingenuity Pathway Analysis revealed two main biological processes with the 243-gene profile: embryonic development, organ development and organ morphology (A, IPA score 43); and cellular growth and proliferation, cancer, and tumor morphology (B, IPA score 38). (C) The 243 JvA gene profile represented canonical mammary luminal genes, including Foxa1, Krt18, and Areg. Tumors arising from transplants in juvenile hosts or adult hosts were immunostained with the pY1161-IGFR antibody. (D) Cell membranes were weakly positive for pY1161-IGFR near the edge of AH tumors(Bar, 60 µm). (E) Cell membranes were strongly positive for pY1161-IGFR near the edge of JH tumors (Bar, 60 µm). (F) pY1161-IGFR staining was semi-quantitatively assessed as the percent of a tumor that exhibited positive staining. JH tumors exhibited a 25-fold increase in cells positive for phosphorylated-IGFR (Mann-Whitney test, p=0.026).

Candidate Homo sapiens genes, from OCR of the figure and alias matching: PLAC8, CD200, SGSM3, NTRK2, PODXL, MEOX1, EMID1, STK39, AGPS, NDUFV3, KRT18, FOXA1, AREG, IGF2, CCND1
